# PAX5
Organism: Homo sapiens
Identifier: Q02548
Protein name: Paired box protein Pax-5

Regulation collected from pathway and interaction resources:
1. MAPK1 (Mitogen-activated protein kinase 1) inhibits PAX5 [SIGNOR, iPTMnet; PMID 22593617]
2. MAPK3 (Mitogen-activated protein kinase 3) inhibits PAX5 [SIGNOR, iPTMnet; PMID 22593617]
3. MYC (Myc proto-oncogene protein) inhibits PAX5 [SPIKE; PMID 17093053]
4. SYK (Tyrosine-protein kinase SYK) inhibits PAX5 [SIGNOR; PMID 27181361]
5. Signalling regulators without a cited paper, each inhibits PAX5: PRDM1, SPI1 [Wang]
6. STAT5A (Signal transducer and activator of transcription 5A) induces transcription of PAX5 [ExTRI, RegNetwork, TFactS, TRED, DoRothEA confidence D; PMID 12811842, 15944278]
7. STAT5B (Signal transducer and activator of transcription 5B) induces transcription of PAX5 [ExTRI, RegNetwork, TFactS, TRED, DoRothEA confidence D; PMID 12811842, 15944278]
8. AR (Androgen receptor) regulates transcription of PAX5 [HTRIdb; PMID 20610535]
9. MTA1 (Metastasis-associated protein MTA1) induces transcription of PAX5 [Pavlidis2021; PMID 17671180]
10. PRDM1 (PR domain zinc finger protein 1) represses transcription of PAX5 [ExTRI, SIGNOR; PMID 12052884]
11. SOX11 (Transcription factor SOX-11) induces transcription of PAX5 [ExTRI, NTNU.Curated; PMID 23321250]
12. TP53 (Cellular tumor antigen p53) induces transcription of PAX5 [PAZAR, TRRUST, DoRothEA confidence A; PMID 21319196]
13. hsa-miR-15a-3p targets the mRNA of PAX5 [ncRDeathDB; PMID 23995789]
14. hsa-miR-15a-5p targets the mRNA of PAX5 [ncRDeathDB; PMID 23995789]
15. hsa-miR-16-1* targets the mRNA of PAX5 [ncRDeathDB; PMID 23995789]
16. Phosphorylation at Ser189 by MAPK3 [SIGNOR; PMID 22593617]; MAPK1 [SIGNOR; PMID 22593617]
17. Phosphorylation at Ser283 by MAPK3 [SIGNOR; PMID 22593617]; MAPK1 [SIGNOR; PMID 22593617]
18. Binding partners, no direction known: DAXX [HPRD, Lit-BM-17, SPIKE; PMID 11799127, 17145710]; ETS1 [HINT, HPRD; PMID 11779502, 12221090, 10022910]; ID2 [Cui2007, HPRD, NetPath, SPIKE, Wang; PMID 11134340]; ID3 [Cui2007, HPRD, NetPath, SPIKE, Wang; PMID 12054881, 11134340]; KPNA1 [HPRD, SPIKE; PMID 10748034, 16713569]; MYB [HPRD, Wang; PMID 11781241]; PAX2 [Cui2007, Wang]; RB1 [HPRD, MPPI; PMID 10197586]; TBP [HPRD, MPPI; PMID 10197586]

Intercellular roles and location: intracellular
NetPath pathways: Inhibitor of differentiation (ID)